Organism: Mesocricetus auratus (Golden hamster)

Member: Cytochrome P450 1A1, gene CYP1A1, UniProt Q00557, EC 1.14.14.1, 4.2.1.152
  an alcohol + oxidized [NADPH--hemoprotein reductase] + H2O + H(+) => an organic molecule + reduced [NADPH--hemoprotein reductase] + O2 [RHEA:17149]
  estrone + reduced [NADPH--hemoprotein reductase] + O2 => 2-hydroxyestrone + oxidized [NADPH--hemoprotein reductase] + H2O + H(+) [RHEA:47208]
  estrone + reduced [NADPH--hemoprotein reductase] + O2 => 4-hydroxyestrone + oxidized [NADPH--hemoprotein reductase] + H2O + H(+) [RHEA:47292]
  estrone + reduced [NADPH--hemoprotein reductase] + O2 => 6alpha-hydroxyestrone + oxidized [NADPH--hemoprotein reductase] + H2O + H(+) [RHEA:47308]
  estrone + reduced [NADPH--hemoprotein reductase] + O2 => 15alpha-hydroxyestrone + oxidized [NADPH--hemoprotein reductase] + H2O + H(+) [RHEA:47312]
  estrone + reduced [NADPH--hemoprotein reductase] + O2 => 16alpha-hydroxyestrone + oxidized [NADPH--hemoprotein reductase] + H2O + H(+) [RHEA:47204]
  17beta-estradiol + reduced [NADPH--hemoprotein reductase] + O2 => 2-hydroxy-17beta-estradiol + oxidized [NADPH--hemoprotein reductase] + H2O + H(+) [RHEA:47212]
  17beta-estradiol + reduced [NADPH--hemoprotein reductase] + O2 => 4-hydroxy-17beta-estradiol + oxidized [NADPH--hemoprotein reductase] + H2O + H(+) [RHEA:47280]
  17beta-estradiol + reduced [NADPH--hemoprotein reductase] + O2 => 6alpha-hydroxy-17beta-estradiol + oxidized [NADPH--hemoprotein reductase] + H2O + H(+) [RHEA:47284]
  17beta-estradiol + reduced [NADPH--hemoprotein reductase] + O2 => 7alpha-hydroxy-17beta-estradiol + oxidized [NADPH--hemoprotein reductase] + H2O + H(+) [RHEA:47288]
  17beta-estradiol + reduced [NADPH--hemoprotein reductase] + O2 => 15alpha-hydroxy-17beta-estradiol + oxidized [NADPH--hemoprotein reductase] + H2O + H(+) [RHEA:47276]
  (5Z,8Z,11Z)-eicosatrienoate + reduced [NADPH--hemoprotein reductase] + O2 => 19-hydroxy-(5Z,8Z,11Z)-eicosatrienoate + oxidized [NADPH--hemoprotein reductase] + H2O + H(+) [RHEA:50076]
  (5Z,8Z,11Z,14Z)-eicosatetraenoate + reduced [NADPH--hemoprotein reductase] + O2 => 16-hydroxy-(5Z,8Z,11Z,14Z)-eicosatetraenoate + oxidized [NADPH--hemoprotein reductase] + H2O + H(+) [RHEA:49972]
  (5Z,8Z,11Z,14Z)-eicosatetraenoate + reduced [NADPH--hemoprotein reductase] + O2 => 17-hydroxy-(5Z,8Z,11Z,14Z)-eicosatetraenoate + oxidized [NADPH--hemoprotein reductase] + H2O + H(+) [RHEA:49968]
  (5Z,8Z,11Z,14Z)-eicosatetraenoate + reduced [NADPH--hemoprotein reductase] + O2 => 18-hydroxy-(5Z,8Z,11Z,14Z)-eicosatetraenoate + oxidized [NADPH--hemoprotein reductase] + H2O + H(+) [RHEA:39811]
  (5Z,8Z,11Z,14Z)-eicosatetraenoate + reduced [NADPH--hemoprotein reductase] + O2 => 19-hydroxy-(5Z,8Z,11Z,14Z)-eicosatetraenoate + oxidized [NADPH--hemoprotein reductase] + H2O + H(+) [RHEA:39759]
  (5Z,8Z,11Z,14Z,17Z)-eicosapentaenoate + reduced [NADPH--hemoprotein reductase] + O2 => 19-hydroxy-(5Z,8Z,11Z,14Z,17Z)-eicosapentaenoate + oxidized [NADPH--hemoprotein reductase] + H2O + H(+) [RHEA:39787]
  (5Z,8Z,11Z,14Z)-eicosatetraenoate + reduced [NADPH--hemoprotein reductase] + O2 => (8R,9S)-epoxy-(5Z,11Z,14Z)-eicosatrienoate + oxidized [NADPH--hemoprotein reductase] + H2O + H(+) [RHEA:49884]
  (5Z,8Z,11Z,14Z)-eicosatetraenoate + reduced [NADPH--hemoprotein reductase] + O2 => (11R,12S)-epoxy-(5Z,8Z,14Z)-eicosatrienoate + oxidized [NADPH--hemoprotein reductase] + H2O + H(+) [RHEA:49880]
  (5Z,8Z,11Z,14Z)-eicosatetraenoate + reduced [NADPH--hemoprotein reductase] + O2 => (14S,15R)-epoxy-(5Z,8Z,11Z)-eicosatrienoate + oxidized [NADPH--hemoprotein reductase] + H2O + H(+) [RHEA:49856]
  (5Z,8Z,11Z,14Z)-eicosatetraenoate + reduced [NADPH--hemoprotein reductase] + O2 => (14R,15S)-epoxy-(5Z,8Z,11Z)-eicosatrienoate + oxidized [NADPH--hemoprotein reductase] + H2O + H(+) [RHEA:49860]
  (5Z,8Z,11Z,14Z,17Z)-eicosapentaenoate + reduced [NADPH--hemoprotein reductase] + O2 => (17R,18S)-epoxy-(5Z,8Z,11Z,14Z)-eicosatetraenoate + oxidized [NADPH--hemoprotein reductase] + H2O + H(+) [RHEA:39779]
  (4Z,7Z,10Z,13Z,16Z,19Z)-docosahexaenoate + reduced [NADPH--hemoprotein reductase] + O2 => (19S,20R)-epoxy-(4Z,7Z,10Z,13Z,16Z)-docosapentaenoate + oxidized [NADPH--hemoprotein reductase] + H2O + H(+) [RHEA:52124]
  (4Z,7Z,10Z,13Z,16Z,19Z)-docosahexaenoate + reduced [NADPH--hemoprotein reductase] + O2 => (19R,20S)-epoxy-(4Z,7Z,10Z,13Z,16Z)-docosapentaenoate + oxidized [NADPH--hemoprotein reductase] + H2O + H(+) [RHEA:52120]
  all-trans-retinol + reduced [NADPH--hemoprotein reductase] + O2 => all-trans-retinal + oxidized [NADPH--hemoprotein reductase] + 2 H2O + H(+) [RHEA:42092]
  all-trans-retinal + reduced [NADPH--hemoprotein reductase] + O2 => all-trans-retinoate + oxidized [NADPH--hemoprotein reductase] + H2O + 2 H(+) [RHEA:42088]
  (13S)-hydroperoxy-(9Z,11E)-octadecadienoate => 13-oxo-(9Z,11E)-octadecadienoate + H2O [RHEA:48716]
  (12S)-hydroperoxy-(5Z,8Z,10E,14Z)-eicosatetraenoate => 12-oxo-(5Z,8Z,10E,14Z)-eicosatetraenoate + H2O [RHEA:37947]
  (15S)-hydroperoxy-(5Z,8Z,11Z,13E)-eicosatetraenoate => 15-oxo-(5Z,8Z,11Z,13E)-eicosatetraenoate + H2O [RHEA:48636]
  (5S)-hydroperoxy-(6E,8Z,11Z,14Z)-eicosatetraenoate => 5-oxo-(6E,8Z,11Z,14Z)-eicosatetraenoate + H2O [RHEA:48632]
  Cofactors: heme
  Location: Endoplasmic reticulum membrane; Peripheral membrane protein. Mitochondrion inner membrane; Peripheral membrane protein. Microsome membrane; Peripheral membrane protein. Cytoplasm
  Evidence for the pathway: by similarity
Member: Cytochrome P450 2E1, gene CYP2E1, UniProt P51581, EC 1.14.14.1, 1.14.13.n7
  an organic molecule + reduced [NADPH--hemoprotein reductase] + O2 => an alcohol + oxidized [NADPH--hemoprotein reductase] + H2O + H(+) [RHEA:17149]
  (5Z,8Z,11Z)-eicosatrienoate + reduced [NADPH--hemoprotein reductase] + O2 => 19-hydroxy-(5Z,8Z,11Z)-eicosatrienoate + oxidized [NADPH--hemoprotein reductase] + H2O + H(+) [RHEA:50076]
  (5Z,8Z,11Z,14Z,17Z)-eicosapentaenoate + reduced [NADPH--hemoprotein reductase] + O2 => 19-hydroxy-(5Z,8Z,11Z,14Z,17Z)-eicosapentaenoate + oxidized [NADPH--hemoprotein reductase] + H2O + H(+) [RHEA:39787]
  (4Z,7Z,10Z,13Z,16Z,19Z)-docosahexaenoate + reduced [NADPH--hemoprotein reductase] + O2 => 21-hydroxy-(4Z,7Z,10Z,13Z,16Z,19Z)-docosahexaenoate + oxidized [NADPH--hemoprotein reductase] + H2O + H(+) [RHEA:50088]
  dodecanoate + reduced [NADPH--hemoprotein reductase] + O2 => 11-hydroxydodecanoate + oxidized [NADPH--hemoprotein reductase] + H2O + H(+) [RHEA:39751]
  tetradecanoate + reduced [NADPH--hemoprotein reductase] + O2 => 13-hydroxytetradecanoate + oxidized [NADPH--hemoprotein reductase] + H2O + H(+) [RHEA:50096]
  4-nitrophenol + NADPH + O2 + H(+) => 4-nitrocatechol + NADP(+) + H2O [RHEA:26205]
  Cofactors: heme
  Regulation: The omega-1 hydroxylase activity is stimulated by cytochrome b5.
  Location: Endoplasmic reticulum membrane; Peripheral membrane protein. Microsome membrane; Peripheral membrane protein. Mitochondrion inner membrane; Peripheral membrane protein
  Function: A cytochrome P450 monooxygenase involved in the metabolism of fatty acids. Mechanistically, uses molecular oxygen inserting one oxygen atom into a substrate, and reducing the second into a water molecule, with two electrons provided by NADPH via cytochrome P450 reductase (NADPH--hemoprotein reductase). Catalyzes the hydroxylation of carbon-hydrogen bonds. Hydroxylates fatty acids specifically at the omega-1 position displaying the highest catalytic activity for saturated fatty acids. May be involved in the oxidative metabolism of xenobiotics.
  Evidence for the pathway: by similarity

Pathway: fatty acid metabolism (lipid metabolism) in Mesocricetus auratus (Golden hamster).
